Organism: Gallus gallus
Source: PhosphoSitePlus kinase-substrate dataset
Notation: residue and position, then seven residues on each side, with modifiable residues in lower case

Substrates (2):
- CALD1 (caldesmon 1): T484 QNGERELtTPKLKsT in Caldesmon (in vitro, human kinase); S602 CFsPKGSsLKIEERA in Caldesmon (in vitro, human kinase); S741 RNLWEKQsVEKPAAS (in vitro, human kinase); S59 QKEEGDVsGEVTEKS in Caldesmon (in vitro, human kinase); S26 RLEAERLsyQRNDDD (in vitro, human kinase); S73 SEVNAQNsVAEEETK in Caldesmon (in vitro, human kinase); S635 AVVsKIDsRLEQyTs in Caldesmon (in vitro, human kinase); S490 LtTPKLKsTENAFGR in Caldesmon (in vitro, human kinase)
- MYLK (myosin light chain kinase): S1762 GMsGRKAsGssPTsP (in vitro, human kinase); S1749 RAIGRLSsMAMISGM (in vitro, human kinase)

Kinase: CAMK2A (calcium/calmodulin dependent protein kinase II alpha)
